Usp8: innate immunity interactions
Curated in InnateDB. Organism: Mus musculus.

AKT1 interacts with Usp8 (physical association). anti tag coimmunoprecipitation, kidney cell line, PMID 17210635